Curated chemical-gene interactions, Comparative Toxicogenomics Database
Organism: Oryctolagus cuniculus

Effects on cell and tissue processes:
- the compound results in decreased androgen metabolic process, in Lacrimal Apparatus (PMID 16303967)
- [the compound results in decreased androgen metabolic process] which results in decreased chemical synthesis of 6 beta-hydroxytestosterone, in Lacrimal Apparatus (PMID 16303967)
- [the compound results in decreased androgen metabolic process] which results in decreased hydroxylation of Testosterone, in Lacrimal Apparatus (PMID 16303967)

Compound: Ketoconazole (MeSH D007654)
